2-Methoxy-4-nitrophenol
KEGG compound C17386
Also called: 4-Nitroguaiacol

## Properties
  Formula: C7H7NO4
  Exact mass: 169.0375
  Mol weight: 169.1348

## Classification
  Risk category of Japanese OTC drugs > Second-class OTC drugs > Inorganic and organic chemicals > Mononitroguaiacol

## Cross-references
  CAS: 3251-56-7
  PubChem: 96023739
  ChEBI: 81050
  PDB-CCD: F0M[PDBj]
  NIKKAJI: J50.149B
